hsa-miR-658
Homo sapiens, DIANA-TarBase

Experimentally supported targets (26):
- ACTN1 (actinin alpha 1)
- ANKRD52 (ankyrin repeat domain 52)
- CAMTA2 (calmodulin binding transcription activator 2)
- DDX17 (DEAD-box helicase 17)
- DPP7 (dipeptidyl peptidase 7)
- EIF4G2 (eukaryotic translation initiation factor 4 gamma 2)
- ETS1 (ETS proto-oncogene 1, transcription factor)
- FOXK1 (forkhead box K1)
- G3BP2 (G3BP stress granule assembly factor 2)
- H2AC8 (H2A clustered histone 8)
- HDGF (heparin binding growth factor)
- HMGA1 (high mobility group AT-hook 1)
- HUWE1 (HECT, UBA and WWE domain containing E3 ubiquitin protein ligase 1)
- IDE (insulin degrading enzyme)
- LTBP4 (latent transforming growth factor beta binding protein 4)
- NCOA3 (nuclear receptor coactivator 3)
- PABPC1 (poly(A) binding protein cytoplasmic 1)
- PCNX3 (pecanex 3)
- PRDX3 (peroxiredoxin 3)
- SLC1A5 (solute carrier family 1 member 5)
- SON (SON DNA and RNA binding protein)
- SRRM2 (serine/arginine repetitive matrix 2)
- TTLL4 (tubulin tyrosine ligase like 4)
- TUBB2A (tubulin beta 2A class IIa)
- WASF2 (WASP family member 2)
- YWHAG (tyrosine 3-monooxygenase/tryptophan 5-monooxygenase activation protein gamma)
